Pathway figure: Pathways contributing to the promotion of a persistent inflammatory state
Paper: Alzheimer’s Disease: Fatty Acids We Eat may be Linked to a Specific Protection via Low-dose Aspirin. Massimo F. L. Pomponi, et al. Aging Dis. 2010 Aug;1(1):37-59. PMC3295019, F3
Possible Homo sapiens genes, matched automatically to the figure's text: NOS3, ENO4, NFKB1, TNF, SPACA9, SPG21

Caption: Pathways contributing to the promotion of a persistent inflammatory state []. Increasing evidence has demonstrated that impaired nitric oxide (NO) bioactivity has critical role in the pathogenesis of vascular dysfunction. NO production in endothelial cells significantly decreases in an age-dependent way. Endothelial NO synthase (eNOS) acts as an anti-senescent factor and aging may decrease the activity as well as expression level of eNOS []. Senescent human endothelial cells exhibited decreased endothelial NO synthase (eNOS) activity []. Changes of intracellular eNOS binding proteins as well as interaction between eNOS and eNOS binding proteins may decrease enzyme activity in aged human endothelial cells. Clinical evidence suggests that low-dose aspirin may improve vascular endothelial function. This effect appears to be due to a direct acetylation of the eNOS protein which stimulates NO release []. The nuclear factor-kappa B (NF-κB) transcription factor system is the major signaling pathway evoking the inflammatory responses. Inflammatory activation of microglia and astrocytes causes induction of NF-κB, and release of the inflammatory mediator tumor necrosis factor (TNF)α []. TNFα is a potent cytokine with an important role in coordinating immune and inflammatory reactions; this cytokine exerts its effects by binding to specific cell surface receptors, which activate a number of intracellular signaling cascades including the NF-κB.
